Compound: Drimenin
KEGG compound C09399

Properties
* Formula: C15H22O2
* Exact mass: 234.1620
* Mol weight: 234.33

Classification
* Lipids > PR  Prenol lipids > PR01 Isoprenoids > PR0103 C15 isoprenoids (sesquiterpenes) > PR010337 Drimane sesquiterpenoids
* Phytochemical compounds > Terpenoids > Sesquiterpenoids (C15) > Others

Cross-references
* CAS: 2326-89-8
* PubChem: 11590
* ChEBI: 4715
* KNApSAcK: C00003252
* NIKKAJI: J22.584C
